A KEGG ortholog group

Functional classification:
KEGG Orthology (KO) > Not Included in Pathway or Brite > Unclassified: metabolism > Enzymes with EC numbers

The ortholog described above: erythritol/L-threitol dehydrogenase
KEGG ortholog K23271
Symbol: eltD
EC: 1.1.1.-

Cross-references:
COG: COG1063

References:
Huang H et al. A General Strategy for the Discovery of Metabolic Pathways: d-Threitol, l-Threitol, and Erythritol Utilization in Mycobacterium smegmatis. J Am Chem Soc 137:14570-3 (2015) doi:10.1021/jacs.5b08968
